Pathway figure: Proposed pathophysiological roles of NCX activities in cells of the OLG lineage
Paper: Sodium-calcium exchangers of the SLC8 family in oligodendrocytes: Functional properties in health and disease. Samantha A. Spencer, et al. Neurochem Res. ;45(6):1287-1297. PMC7885042, F4

Caption: A: For OPCs, overactivation of AMPA receptors has been associated with glutamate-mediated excitotoxic injury; more specifically, a pathway involving the sodium-potassium-chloride co-transporter 1 (NKCC1) and the reverse mode of NCX activity has recently been described to lead to calcium overload and OPC injury upon prolonged AMPA receptor activation []. B: For differentiating OLGs a protective role of NCX3 activity is emerging in the context of ischemic-hypoxic injury and oxidative stress; possible beneficial effects of both forward (left) [] and reverse mode activity have been proposed [, ].
